ZNF207 (zinc finger protein 207)
Signalling relations curated in SPIKE. Organism: Homo sapiens.

- Interacts with: WBP4 [PMID 16055720]; SF3A2 [PMID 17332742]